Type: protein
Organism: Homo sapiens

Targets:
1. [this protein] up-regulates EIF4E by phosphorylation at Ser209. PMID 17724079, PMID 20626350, PMID 9878069
2. [this protein] up-regulates the activity of PLA2G4A by phosphorylation at Ser727. PMID 10978317
3. [this protein] up-regulates the activity of PNPLA8 by phosphorylation at Ser511. PMID 23258543
4. [this protein] down-regulates SPRY2 by phosphorylation at Ser112, Ser121. PMID 19864419

Regulator: MKNK1
Identifier: Q9BUB5
Protein name: MAP kinase-interacting serine/threonine-protein kinase 1